Operon: ctaB to ctaG operon
Species: Bacillus subtilis 168
Database: SubtiWiki

Genes in order:
1. ctaB (BSU_14880): heme O synthase (major enzyme)
2. ctaC (BSU_14890): cytochrome-c oxidase (subunit II)
3. ctaD (BSU_14900): cytochrome-c oxidase (subunit I)
4. ctaE (BSU_14910): cytochrome-c oxidase (subunit III)
5. ctaF (BSU_14920): cytochrome-c oxidase (subunit IV)
6. ctaG (BSU_14930): unknown

Repressed by: abh, abrB, ccpA
Activated by: resD
